Organism: Homo sapiens
Source: Vesiclepedia, tissue

Members (29):
ACTB, ACTN4, ANXA1, ANXA2, ANXA5, ANXA6, CD63, CNP, CNTLN, DSP, EDIL3, ENO1, EZR, FN1, FSCN1, GAPDH, HLA-E, HSP90AA1, HSP90AB1, HSPA1A, HSPA8, ITGA3, KIF15, MAP7, MSN, MYH9, PKM, PLVAP, TUBB4A

Category: Mesothelioma cells